Drug: Methylatropine nitrate (USAN)
KEGG drug D01077
Also called: Atropine methonitrate (JAN/INN); Ekomine (TN)

## Properties
  Formula: C18H26NO3. NO3
  Exact mass: 366.1791
  Mol weight: 366.41

## Efficacy
  Antispasmodic, Muscarinic acetylcholine receptor antagonist

## Pathways of the targets
  Calcium signaling pathway (hsa04020)
  Neuroactive ligand-receptor interaction (hsa04080)
  Cholinergic synapse (hsa04725)

## Class
  Neuropsychiatric agent
  DG01491  Muscarinic cholinergic receptor antagonist

## Classification
  Anatomical Therapeutic Chemical (ATC) classification > A ALIMENTARY TRACT AND METABOLISM > A03 DRUGS FOR FUNCTIONAL GASTROINTESTINAL DISORDERS > A03B BELLADONNA AND DERIVATIVES, PLAIN > A03BB Belladonna alkaloids, semisynthetic, quaternary ammonium compounds > A03BB02 Methylatropine
  Drug groups > Neuropsychiatric agent > DG01491  Muscarinic cholinergic receptor antagonist > DG01242  Methylatropine
  Target-based classification of drugs > G Protein-coupled receptors > Rhodopsin family > Acetylcholine (muscarinic) > CHRM

## Comment
  Tropane derivative, Quaternary ammonium compound
  ATC code: A03BB02
  Chemical structure group: DG01242

## Cross-references
  CAS: 52-88-0
  PubChem: 7848140
  LigandBox: D01077
  NIKKAJI: J349.597C
